Pathway figure: Biosynthetic pathway of sphingolipids consisting of free long chain bases (top row), which are N-acylated by several CerS enzymes to form dihydroceramides (upper row of octagons)
Paper: Analysis of Mammalian Sphingolipids by Liquid Chromatography Tandem Mass Spectrometry (LC-MS/MS) and Tissue Imaging Mass Spectrometry (TIMS). M. Cameron Sullards, et al. Biochim Biophys Acta. ;1811(11):838-853. PMC3205276, F1
Candidate Homo sapiens genes, from OCR of the figure and alias matching: CERS5, CERS2, CERS3, CERS1, SMS, CERK, GAL
Candidate Mus musculus genes, from OCR of the figure and alias matching: Spt, oh, Cers5, Cers2, Cers3, Cers1, Sms, Cerk, Gal, st

Caption: Biosynthetic pathway of sphingolipids consisting of free long chain bases (top row), which are N-acylated by several CerS enzymes to form dihydroceramides (upper row of octagons). These DHCer may then processed by dihydroceramide desaturases to introduce a 4, 5 double bond to form ceramide (lower row of octagons). Collectively both the DHCer and Cer may be converted to more complex via addition of a polar headgroup at the 1′-OH position via sphingomyelin synthase to form sphingomyelin (thick lined squares), or ceramide kinase to form ceramide-1-phosphate (thin lined squares). Carbohydrates may also be linked to this position as well via glucosylceramide or galactosylceramide synthase to form glucosylceramides (light blue circles) and galactosylceramides (yellow circles), respectively. The former may have additional carbohydrates such as galactose complexed to it to form lactosylceramide (bottom row of light blue and yellow linked circles). The latter may also be sulfated to form the sulfatide species (pink circles). The far right and upper left corners show the degradative pathway of sphingolipids via ceramidases, sphingosine/sphinganine kinases, and sphingosine/sphinganine phosphate lyases, which constitutes the only known exit from the sphingolipid metabolic pathway.
